Metabolic model for Aspergillus niger
Flux Design: In silico design of cell factories based on correlation of pathway fluxes to desired properties. Guido Melzer, et al. BMC Syst Biol. 2009;3:120-120. PMC2808316, Figure 5

Metabolic model for Aspergillus niger. Reactions and metabolites are compartmentalized between extracellular [e], cytosolic [c], mitochondrial [m] and glyoxysomal [g] compartments. Numbers next to the arrows refer to the detailed model description in the supplement.

Candidate Homo sapiens genes, from OCR of the figure and alias matching: NAMA, INA, MAL
